two-component system, LuxR family, response regulator DctR
KEGG ortholog K11712
Symbol: dctR

Pathways
* Two-component system (map02020)

Functional classification
* KEGG Orthology (KO) > Brite Hierarchies > Protein families: signaling and cellular processes > Two-component system
* Two-component system > LuxR family > DctS-DctR (C4-dicarboxylate transport)

Cross-references
* COG: COG4566
* GO: 0000156

References
* Hamblin MJ et al. Sequence analysis and interposon mutagenesis of a sensor-kinase (DctS) and response-regulator (DctR) controlling synthesis of the high-affinity C4-dicarboxylate transport system in Rhodobacter capsulatus. Mol Gen Genet 237:215-24 (1993) PMID:8455557 [Rhodobacter]
